Reaction: N-hydroxy-PhIP + NADP(+) + H2O = H(+) + PhIP + O2 + NADPH
Mass and charge balanced.
Compounds:
- N-hydroxy-PhIP (MNXM101641; chebi:133920), C13H12N4O, charge 0, SMILES CN1C(NO)=NC2=C1C=C(C1=CC=CC=C1)C=N2
- NADP(+) (MNXM5; chebi:58349), C21H25N7O17P3, charge -3, SMILES NC(=O)C1=CC=C[N+]([C@@H]2O[C@H](COP(=O)([O-])OP(=O)([O-])OC[C@H]3O[C@@H](N4C=NC5=C4N=CN=C5N)[C@H](OP(=O)([O-])[O-])[C@@H]3O)[C@@H](O)[C@H]2O)=C1
- H2O (WATER; mnx:WATER), H2O, charge 0, SMILES [H]O[H]
- H(+) (MNXM1; mnx:PROTON), H, charge 1, SMILES [H+]
- PhIP (MNXM34816; chebi:76290), C13H12N4, charge 0, SMILES CN1C2=CC(C3=CC=CC=C3)=CN=C2N=C1N
- O2 (MNXM735438; chebi:15379), O2, charge 0, SMILES O=O
- NADPH (MNXM738702; chebi:57783), C21H26N7O17P3, charge -4, SMILES NC(=O)C1=CN([C@@H]2O[C@H](COP(=O)([O-])OP(=O)([O-])OC[C@H]3O[C@@H](N4C=NC5=C4N=CN=C5N)[C@H](OP(=O)([O-])[O-])[C@@H]3O)[C@@H](O)[C@H]2O)C=CC1

The same reaction in each source database:
- SABIO-RK: H+ + NADPH + O2 + 2-Amino-1-methyl-6-phenylimidazo[4,5-b]pyridine = H2O + NADP+ + 2-Hydroxyamino-1-methyl-6-phenylimidazo[4,5-b]pyridine

Names: unspecific monooxygenase
EC numbers: 1.14.14.1 (unspecific monooxygenase)
Source identifiers: SABIO-RK 13353
MetaNetX MNXR141597
